Complex: p33ING1b-p300 complex
Species: Homo sapiens
Database: CORUM
Description: Anti-p300 immunoprecipitates contained p33ING1b, but not p47ING1a.
Functions: mitotic cell cycle; chromosome; DNA topological change; protein acetylation; chromosome organization; regulation of cell cycle
Purification: anti bait coimmunoprecipitation
Reference: PMID 12015309

Subunits (2):
- EP300 (EP300 lysine acetyltransferase): Histone acetyltransferase p300
- ING1 (inhibitor of growth family member 1): Inhibitor of growth protein 1
